SynGO synapse annotation of Rps3a1
GO-CAM causal activity model. Organism: Mus musculus.
Rationale: 14/5/2018 Pim rule: NAS_CPLX_1 rationale: Polyribosomes are present in dendritic spines (PMID:12165474, electron microscopy). RS3A is a generally accepted constituent of the ribosome. No functions of RS3A are known independent from the ribosomal complex. Inference to term 'ribosome (GO:0005840)' part_of 'postsynapse (GO:0098794)' is trivial. C_ref CC: PMID:12165474 (dendritic spine head) P_inf CC: SynGO ID #603 P_inf CC additional: - Bayes et al.(2012), PMID:23071613, TableS1, prep:psd - Collins et al.(2006), PMID:16635246, consensus, prep:psd - Distler et al.(2014), PMID:25211037, Table S1, prep:synapse Complex membership: RS3A protein is a fixed member of the 40S ribosomal subunit complex. - Shown in crystal structure (PMID:28138070, see Fig.1, name: es1) - GO annotations to 'structural constituent of ribosome' (ISO and IEA). Experimental description: Here we present a large-scale proteomic analysis of the postsynaptic proteome (PSP) of mouse brain. p.17

Annotated activities:
1. activity of Rps3a1 [author statement without traceable support: PMID 16635246]
   occurs in: ribosome (part of postsynapse) [PMID 16635246]

Gene products: Rps3a1